Curated chemical-gene interactions, Comparative Toxicogenomics Database
Organism: Rattus norvegicus

The compound results in increased activity of protein:
- Mmp1, Mmp2, Mmp9 (PMID 20837116)
- Ace2 (PMID 26895462)

The compound results in decreased expression of mRNA:
- Myh7, Nppa, Timp1 (PMID 20837116)

The compound results in decreased expression of protein:
- Myh7, Nppa (PMID 20837116)

The compound results in decreased activity of protein:
- Ace (PMID 26895462)

The compound results in increased expression of mRNA:
- Mmp2 (PMID 20837116)

Interactions in context:
- the compound inhibits the reaction [Bleomycin results in decreased expression of ACE protein] (PMID 20581171)
- the compound inhibits the reaction [Monocrotaline results in increased expression of ACE mRNA] (PMID 20581171)
- [ACE2 protein results in increased metabolism of AGT protein] which results in increased abundance of the compound (PMID 25275723)
- the compound inhibits the reaction [Bleomycin results in decreased expression of ACE2 mRNA] (PMID 20581171)
- [Isoproterenol results in decreased activity of ACE2 protein] which results in decreased abundance of the compound (PMID 36414029)
- [Monocrotaline co-treated with the compound] results in increased expression of ACE2 mRNA (PMID 20581171)
- NCP-2454 promotes the reaction [[ACE2 protein results in increased metabolism of AGT protein] which results in increased abundance of the compound] (PMID 25275723)
- xanthone inhibits the reaction [[Isoproterenol results in decreased activity of ACE2 protein] which results in decreased abundance of the compound] (PMID 36414029)
- [14,15-epoxy-5,8,11-eicosatrienoic acid analog results in increased cleavage of AGT protein modified form] which results in increased abundance of the compound (PMID 27428043)
- the compound inhibits the reaction [AGT protein results in increased expression of TGFB1 protein] (PMID 16672906)
- the compound inhibits the reaction [AGT protein results in increased phosphorylation of MAPK1 protein] (PMID 16672906)
- the compound inhibits the reaction [AGT protein results in increased phosphorylation of MAPK3 protein] (PMID 16672906)
- the compound inhibits the reaction [AGT protein results in increased phosphorylation of MAPK8 protein] (PMID 16672906)
- the compound inhibits the reaction [Bleomycin results in increased expression of AGTR1 protein] (PMID 20581171)
- the compound inhibits the reaction [Monocrotaline results in increased expression of IL1B mRNA] (PMID 20581171)
- the compound inhibits the reaction [Monocrotaline results in increased expression of IL6 mRNA] (PMID 20581171)
- 7-Ala-angiotensin (1-7) inhibits the reaction [the compound results in increased activity of MMP1 protein] (PMID 20837116)
- 7-Ala-angiotensin (1-7) inhibits the reaction [the compound results in increased expression of MMP2 mRNA] (PMID 20837116)
- Doxycycline inhibits the reaction [the compound results in increased activity of MMP2 protein] (PMID 20837116)
- Doxycycline inhibits the reaction [the compound results in increased activity of MMP9 protein] (PMID 20837116)
- 7-Ala-angiotensin (1-7) inhibits the reaction [the compound results in decreased expression of MYH7 mRNA] (PMID 20837116)
- 7-Ala-angiotensin (1-7) inhibits the reaction [the compound results in decreased expression of MYH7 protein] (PMID 20837116)
- 7-Ala-angiotensin (1-7) inhibits the reaction [the compound results in decreased expression of NPPA mRNA] (PMID 20837116)
- 7-Ala-angiotensin (1-7) inhibits the reaction [the compound results in decreased expression of NPPA protein] (PMID 20837116)
- the compound inhibits the reaction [Bleomycin results in increased expression of TGFB1 mRNA] (PMID 20581171)
- 7-Ala-angiotensin (1-7) inhibits the reaction [the compound results in decreased expression of TIMP1 mRNA] (PMID 20837116)
- the compound inhibits the reaction [Monocrotaline results in increased expression of TNF mRNA] (PMID 20581171)

Effects on cell and tissue processes:
- the compound results in decreased inflammatory response, in Lung (PMID 26895462)

Compound: angiotensin I (1-7) (MeSH C118790)
